EC 4.2.1.24: porphobilinogen synthase

Other names: aminolevulinate dehydratase; delta-aminolevulinic acid dehydratase
Class: Lyases (EC 4.-.-.-) > Carbon-oxygen lyases (EC 4.2.-.-) > Hydro-lyases (EC 4.2.1.-)
Reaction catalysed:
- 2 5-aminolevulinate = porphobilinogen + 2 H2O + H(+)
Rhea reactions: 2 5-aminolevulinate = porphobilinogen + 2 H2O + H(+) (RHEA:24064)
Comments:
- The enzyme catalyzes the asymmetric condensation and cyclization of two 5-aminolevulinate molecules, which is the first common step in the biosynthesis of tetrapyrrole pigments such as porphyrin, chlorophyll, vitamin B12, siroheme, phycobilin, and cofactor F430.
- The enzyme is widespread, being essential in organisms that carry out respiration, photosynthesis, or methanogenesis.
- In humans, the enzyme is a primary target for the environmental toxin Pb.
- The enzymes from some organisms utilize a dynamic equilibrium between architecturally distinct multimeric assemblies as a means for allosteric regulation.
Cofactors recorded on its proteins: Zn(2+) (35), Mg(2+) (12)
Pathways recorded on its proteins:
- Porphyrin-containing compound metabolism; protoporphyrin-IX biosynthesis; coproporphyrinogen-III from 5-aminolevulinate (58)
- Porphyrin-containing compound metabolism; chlorophyll biosynthesis (2)

Swiss-Prot proteins (58 in 57 organisms):
- Aquifex aeolicus (strain VF5): hemB (O67876)
- Arabidopsis thaliana (Mouse-ear cress): HEMB1 (Q9SFH9), HEMB2 (Q94LA4)
- Archaeoglobus fulgidus (strain ATCC 49558 / DSM 4304 / JCM 9628 / NBRC 100126 / VC-16): hemB (O28305)
- Bacillus subtilis (strain 168): hemB (P30950)
- Bos taurus (Bovine): ALAD (Q58DK5)
- Bradyrhizobium diazoefficiens (strain JCM 10833 / BCRC 13528 / IAM 13628 / NBRC 14792 / USDA 110): hemB (P45622)
- Candida glabrata (strain ATCC 2001 / BCRC 20586 / JCM 3761 / NBRC 0622 / NRRL Y-65 / CBS 138) (Yeast) (Nakaseomyces glabratus): HEM2 (O42768)
- Chlamydia muridarum (strain MoPn / Nigg): hemB (Q9PLU4)
- Chlamydia pneumoniae (Chlamydophila pneumoniae): hemB (Q9Z7G1)
- Chlamydia trachomatis serovar D (strain ATCC VR-885 / DSM 19411 / UW-3/Cx): hemB (O84638)
- Chlamydomonas reinhardtii (Chlamydomonas smithii): HEMB (Q42682)
- Chlorobaculum parvum (strain DSM 263 / NCIMB 8327) (Chlorobium vibrioforme subsp. thiosulfatophilum): hemB (Q59334)
- Chlorobaculum tepidum (strain ATCC 49652 / DSM 12025 / NBRC 103806 / TLS) (Chlorobium tepidum): hemB (Q8KCJ0)
- Dictyostelium discoideum (Social amoeba): alad (Q55E06)
- Eremothecium gossypii (strain ATCC 10895 / CBS 109.51 / FGSC 9923 / NRRL Y-1056) (Yeast) (Ashbya gossypii): HEM2 (Q750E0)
- Escherichia coli (strain K12): hemB (P0ACB2)
- Glycine max (Soybean) (Glycine hispida): HEMB (P43210)
- Halalkalibacterium halodurans (strain ATCC BAA-125 / DSM 18197 / FERM 7344 / JCM 9153 / C-125) (Bacillus halodurans): hemB (Q9K8G2)
- Helicobacter pylori (strain ATCC 700392 / 26695) (Campylobacter pylori): hemB (P56074)
- Helicobacter pylori (strain J99 / ATCC 700824) (Campylobacter pylori J99): hemB (Q9ZMR8)
- Homo sapiens (Human): ALAD (P13716)
- Hordeum vulgare (Barley): HEMB (Q42836)
- Macaca fascicularis (Crab-eating macaque) (Cynomolgus monkey): ALAD (Q60HH9)
- Methanocaldococcus jannaschii (strain ATCC 43067 / DSM 2661 / JAL-1 / JCM 10045 / NBRC 100440) (Methanococcus jannaschii): hemB (Q60178)
- Methanothermobacter thermautotrophicus (strain ATCC 29096 / DSM 1053 / JCM 10044 / NBRC 100330 / Delta H) (Methanobacterium thermoautotrophicum): hemB (O26839)
- Methanothermus sociabilis: hemB (Q02250)
- Mus musculus (Mouse): Alad (P10518)
- Mycobacterium leprae (strain TN): hemB (P46723)
- Mycobacterium tuberculosis (strain ATCC 25618 / H37Rv): hemB (P9WMP5)
- Mycobacterium tuberculosis (strain CDC 1551 / Oshkosh): hemB (P9WMP4)
- Oryza sativa subsp. japonica (Rice): HEMB (Q5Z8V9)
- Physcomitrium patens (Spreading-leaved earth moss) (Physcomitrella patens): HEMB (Q43058)
- Pisum sativum (Garden pea) (Lathyrus oleraceus): HEMB (P30124)
- Pongo abelii (Sumatran orangutan) (Pongo pygmaeus abelii): ALAD (Q5R971)
- Propionibacterium freudenreichii subsp. freudenreichii: hemB (P77923)
- Pseudomonas aeruginosa (strain ATCC 15692 / DSM 22644 / CIP 104116 / JCM 14847 / LMG 12228 / 1C / PRS 101 / PAO1): hemB (Q59643)
- Rattus norvegicus (Rat): Alad (P06214)
- Rhodobacter capsulatus (Rhodopseudomonas capsulata): hemB (P42504)
- Ruminiclostridium josui (Clostridium josui): hemB (Q59295)
- Saccharomyces cerevisiae (strain ATCC 204508 / S288c) (Baker's yeast): HEM2 (P05373)
- Schizosaccharomyces pombe (strain 972 / ATCC 24843) (Fission yeast): hem2 (P78974)
- Selaginella martensii (Martens's spikemoss): HEMB (P45623)
- Shigella flexneri: hemB (P0ACB3)
- Spinacia oleracea (Spinach): HEMB (P24493)
- Staphylococcus aureus: hemB (P0C1R9)
- Staphylococcus aureus (strain COL): hemB (Q5HFA4)
- Staphylococcus aureus (strain MRSA252): hemB (Q6GG37)
- Staphylococcus aureus (strain MSSA476): hemB (Q6G8Q7)
- Staphylococcus aureus (strain MW2): hemB (P64335)
- Staphylococcus aureus (strain Mu50 / ATCC 700699): hemB (P64333)
- Staphylococcus aureus (strain N315): hemB (P64334)
- Staphylococcus aureus (strain NCTC 8325 / PS 47): hemB (Q2FXR3)
- Staphylococcus epidermidis (strain ATCC 12228 / FDA PCI 1200): hemB (Q8CNZ0)
- Staphylococcus epidermidis (strain ATCC 35984 / DSM 28319 / BCRC 17069 / CCUG 31568 / BM 3577 / RP62A): hemB (Q5HNN5)
- Streptomyces coelicolor (strain ATCC BAA-471 / A3(2) / M145): hemB (P54919)
- Synechococcus elongatus (strain ATCC 33912 / PCC 7942 / FACHB-805) (Anacystis nidulans R2): hemB (P43087)
- Synechocystis sp. (strain ATCC 27184 / PCC 6803 / Kazusa): hemB (P77969)
